EC 2.4.1.148: acetylgalactosaminyl-O-glycosyl-glycoprotein beta-1,6-N-acetylglucosaminyltransferase (BRENDA) (part 1 of 2)
Reaction: UDP-N-acetyl-D-glucosamine + N-acetyl-beta-D-glucosaminyl-(1->3)-N-acetyl-D-galactosaminyl-R = UDP + N-acetyl-beta-D-glucosaminyl-(1->6)-[N-acetyl-beta-D-glucosaminyl-(1->3)]-N-acetyl-D-galactosaminyl-R
Class: Transferases > Glycosyltransferases > Hexosyltransferases
Synonyms: acetylglucosaminyltransferase, uridine diphosphoacetylglucosamine-mucin beta(1-->6)-, B, bC2GnT-M, C2GnT, C2GnT-2, C2GnT-I, C2GnT-L, c2GnT-M, C2GnT1, C2GnT2, C2GnT3, core 2 beta 1,6 N-acetylglucosaminyltransferase, core 2 beta-1,6-N-acetylglucosaminyltransferase, core 2 beta-1,6-N-acetylglucosaminyltransferase-M, core 2 beta1,6-N-acetylglucosaminyltransferase, core 2 beta6 GlcNAc-transferase, core 2 N-acetylglucosaminyltransferase-M, core 2 _1,6 N-acetylglucosaminyltransferase mucus-type, core 4 beta6-GalNAc-transferase, core 6beta-GalNAc-transferase B, leukocyte-type core 2 beta1,6-N-acetylglucosaminyltransferase, More, mucin-type core 2 beta-1,6-N-acetylglucosaminyltransferase-M, mucin-type core 2 beta-6-GlcNAc-transferase, O-glycosyl-oligosaccharide-glycoprotein N-acetylglucosaminyltransferase IV, uridine diphosphoacetylglucosamine-mucin beta(1-->6)-acetylglucosaminyltransferase B
KEGG pathways: Mucin type O-glycan biosynthesis
MetaCyc pathways: mucin core 3 and core 4 O-glycosylation

Protein in Homo sapiens: studied in [Schachter 1989, Brockhausen 1985, Beum 2005, Petrosyan 2012, Suzuki 2012]
Natural substrates and products in Homo sapiens: UDP-N-acetyl-D-glucosamine + N-acetyl-beta-D-glucosaminyl-1,3-N-acetyl-alpha-D-galactosaminyl-R -> UDP + N-acetyl-beta-D-glucosaminyl-1,6-(N-acetyl-beta-D-glucosaminyl-1,3)-N-acetyl-alpha-D-galactosaminyl-R (involved in mucin oligosaccharide biosynthesis) [Schachter 1989, Brockhausen 1985]; the enzyme is involved in the mucin biosynthesis [Beum 2005]
Substrates and products in Homo sapiens: UDP-N-acetyl-D-glucosamine + N-acetyl-beta-D-glucosaminyl-1,3-N-acetyl-alpha-D-galactosaminyl-benzyl -> UDP + N-acetyl-beta-D-glucosaminyl-1,6-(N-acetyl-beta-D-glucosaminyl-1,3)-N-acetyl-alpha-D-galactosaminyl-benzyl [Schachter 1989, Brockhausen 1985]; UDP-N-acetyl-D-glucosamine + N-acetyl-beta-D-glucosaminyl-1,3-N-acetyl-alpha-D-galactosaminyl-phenyl -> UDP + N-acetyl-beta-D-glucosaminyl-1,6-(N-acetyl-beta-D-glucosaminyl-1,3)-N-acetyl-alpha-D-galactosaminyl-phenyl [Schachter 1989, Brockhausen 1985]; UDP-N-acetyl-D-glucosamine + N-acetyl-beta-D-glucosaminyl-1,3-N-acetyl-alpha-D-galactosaminyl-R -> UDP + N-acetyl-beta-D-glucosaminyl-1,6-(N-acetyl-beta-D-glucosaminyl-1,3)-N-acetyl-D-alpha-galactosaminyl-R (R: polypeptide derived from mucin; product: i.e. core 4) [Schachter 1989]; UDP-N-acetyl-D-glucosamine + N-acetyl-beta-D-glucosaminyl-1,3-N-acetyl-alpha-D-galactosaminyl-R -> UDP + N-acetyl-beta-D-glucosaminyl-1,6-(N-acetyl-beta-D-glucosaminyl-1,3)-N-acetyl-D-alpha-galactosaminyl-R (i.e. core 3; product: i.e. core 4) [Schachter 1989]; UDP-N-acetyl-D-glucosamine + N-acetyl-beta-D-glucosaminyl-1,3-N-acetyl-alpha-D-galactosaminyl-R -> UDP + N-acetyl-beta-D-glucosaminyl-1,6-(N-acetyl-beta-D-glucosaminyl-1,3)-N-acetyl-D-alpha-galactosaminyl-R (R is not H; product: i.e. core 4) [Schachter 1989]; UDP-N-acetyl-D-glucosamine + N-acetyl-beta-D-glucosaminyl-1,3-N-acetyl-alpha-D-galactosaminyl-R -> UDP + N-acetyl-beta-D-glucosaminyl-1,6-(N-acetyl-beta-D-glucosaminyl-1,3)-N-acetyl-D-alpha-galactosaminyl-R [Brockhausen 1985]
Metals and ions in Homo sapiens: Mn2+ [Beum 2005]
Activators (+) in Homo sapiens: interleukin-13 (upregulation of enzyme expression) [Beum 2005]; interleukin-4 (synergistic with retinoic acid in activating the core 4 N-acetylglucosaminyltransferase activity) [Beum 2005]; retinoic acid (upregulation of enzyme expression, synergistic with interleukin-4 in activating the core 4 N-acetylglucosaminyltransferase activity) [Beum 2005]; Th2 cytokines (upregulation of enzyme expression) [Beum 2005]
Inhibitors (-) in Homo sapiens: Zn2+ (complete inactivation at 10 mM) [Beum 2005]
Specific activity in Homo sapiens: 0.00017 µmol/min/mg (colon) [Brockhausen 1985]
Function in Homo sapiens: physiological function the enzyme synthesizes all three beta6GlcNAc branch structures found in secreted mucins [Petrosyan 2012]; physiological function (enzyme expressing tumor are more resistant to natural killer cell cytotoxicity than tumor cells with reduced enzyme expression) [Suzuki 2012]
Localisation in Homo sapiens: microsome [Brockhausen 1985]; Golgi apparatus a Golgi non-matrix protein [Petrosyan 2012]
Source tissue in Homo sapiens: colonic mucosa [Schachter 1989, Brockhausen 1985]; epithelium (airway epithelial cell line) [Beum 2005]; NCI-H292 cell (airway epithelial cell line) [Beum 2005]; Panc1-bC2GnT-M cell the enzyme forms complexes with NMIIA in Panc1-bC2GnT-M (c-Myc) cells [Petrosyan 2012]; bladder cancer cell [Suzuki 2012]; KK-47 cell [Suzuki 2012]; YTS-1 cell [Suzuki 2012]
pH optimum in Homo sapiens: 7.5 (assay at) [Beum 2005]
Temperature optimum in Homo sapiens: 37 °C (assay at) [Beum 2005]
Application in Homo sapiens: medicine (the expression of the enzyme in bladder tumors positively correlates with tumor progression) [Suzuki 2012]
Names used in Homo sapiens: may be identical with EC 2.4.1.102 [Brockhausen 1985]; cf. EC 2.4.1.102, EC 2.4.1.146 and EC 2.4.1.147 [Brockhausen 1985]; C2GnT [Beum 2005, Suzuki 2012]; core 2 beta 1,6 N-acetylglucosaminyltransferase [Beum 2005]; C2GnT-2 [Petrosyan 2012]; c2GnT-M [Petrosyan 2012]; core 2 N-acetylglucosaminyltransferase-M [Petrosyan 2012]; core 2 _1,6 N-acetylglucosaminyltransferase mucus-type [Petrosyan 2012]; core 2 beta-1,6-N-acetylglucosaminyltransferase [Suzuki 2012]

Protein in Mus musculus: studied in [Zeng 1997, Ismail 2011, Pak 2011]
Natural substrates and products in Mus musculus: UDP-N-acetyl-alpha-D-glucosamine + N-acetyl-beta-D-glucosaminyl-(1->3)-N-acetyl-alpha-D-galactosaminyl-Ser/Thr -> UDP + N-acetyl-beta-D-glucosaminyl-(1->6)-[N-acetyl-beta-D-glucosaminyl-(1->3)]-N-acetyl-alpha-D-galactosaminyl-Ser/Thr [Pak 2011]
Substrates and products in Mus musculus: UDP-N-acetyl-D-glucosamine + N-acetyl-beta-D-glucosaminyl-1,3-N-acetyl-alpha-D-galactosaminyl-benzyl -> UDP + N-acetyl-beta-D-glucosaminyl-1,6-(N-acetyl-beta-D-glucosaminyl-1,3)-N-acetyl-alpha-D-galactosaminyl-benzyl (no activity) [Zeng 1997]; UDP-N-acetyl-D-glucosamine + N-acetyl-beta-D-glucosaminyl-1,3-N-acetyl-alpha-D-galactosaminyl-phenyl -> UDP + N-acetyl-beta-D-glucosaminyl-1,6-(N-acetyl-beta-D-glucosaminyl-1,3)-N-acetyl-alpha-D-galactosaminyl-phenyl (no activity) [Zeng 1997]; UDP-N-acetyl-D-glucosamine + N-acetyl-beta-D-glucosaminyl-1,3-N-acetyl-alpha-D-galactosaminyl-R -> UDP + N-acetyl-beta-D-glucosaminyl-1,6-(N-acetyl-beta-D-glucosaminyl-1,3)-N-acetyl-D-alpha-galactosaminyl-R (i.e. core 3; product: i.e. core 4) [Zeng 1997]; UDP-N-acetyl-D-glucosamine + N-acetyl-beta-D-glucosaminyl-1,3-N-acetyl-alpha-D-galactosaminyl-R -> UDP + N-acetyl-beta-D-glucosaminyl-1,6-(N-acetyl-beta-D-glucosaminyl-1,3)-N-acetyl-D-alpha-galactosaminyl-R (very low activity, recombinant L-type core 2 beta6-N-acetylglucosaminyltransferase, EC 2.4.1.102, also shows minor core 4 beta6-GalNAc-transferase activity; product: i.e. core 4) [Zeng 1997]; UDP-N-acetyl-D-glucosamine + N-acetyl-beta-D-glucosaminyl-1,3-N-acetyl-D-galactosaminyl-4-nitrophenyl -> UDP + N-acetyl-beta-D-glucosaminyl-1,6-(N-acetyl-beta-D-glucosaminyl-1,3)-N-acetyl-D-galactosaminyl-4-nitrophenyl [Pak 2011]
Metals and ions in Mus musculus: metal-ion-independent enzyme [Pak 2011]
Inhibitors (-) in Mus musculus: UDP [Pak 2011]; UMP [Pak 2011]
Ki in Mus musculus: 0.23 mM for UMP (mutant enzyme C217S, in 50 mM Tris (pH 7.5), at 37°C) [Pak 2011]; 0.26 mM for UDP (mutant enzyme C217S, in 50 mM Tris (pH 7.5), at 37°C) [Pak 2011]
KM in Mus musculus: 2.8 mM for UDP-N-acetyl-D-glucosamine (mutant enzyme C217S, in 50 mM Tris (pH 7.5), at 37°C) [Pak 2011]
Specific activity in Mus musculus: 3 µmol/min/mg (mutant enzyme C217S, in 50 mM Tris (pH 7.5), at 37°C) [Pak 2011]
Function in Mus musculus: malfunction (the triple knockout mice lack the ability to synthesize all three known isoforms of core 2 beta1,6-N-acetylglucosaminyltransferase. This multiple deficiency causes a complete absence of core 2 O-glycans in the colon) [Ismail 2011]
Source tissue in Mus musculus: colon (isoform C2GnT2 is highly expressed mainly in the stomach and the colon) [Ismail 2011]; liver (isoform C2GnT3 is highly expressed mainly in the small intestine, liver and spleen) [Ismail 2011]; isoform C2GnT1 is widely expressed in most tissues [Ismail 2011]; small intestine (isoform C2GnT3 is highly expressed mainly in the small intestine, liver and spleen) [Ismail 2011]; spleen (isoform C2GnT3 is highly expressed mainly in the small intestine, liver and spleen) [Ismail 2011]; stomach (isoform C2GnT2 is highly expressed mainly in the stomach and the colon) [Ismail 2011]; leukocyte [Pak 2011]
Variants in Mus musculus: C217S (the mutant is not oxidatively inactivated, and its kinetic parameters are very similar to those of the native enzyme) [Pak 2011]; K401A/C217S (catalytically inactive) [Pak 2011]; R378A/C217S (catalytically inactive) [Pak 2011]; R378A/K401A/C217S (catalytically inactive) [Pak 2011]
Crystal structure in Mus musculus: mutant enzyme C217S in complex with UDP, hanging drop vapor diffusion method, using 24% (w/v) polyethylene glycol 4000, 0.1 M glycine (pH 9.0) and 0.6 M LiCl [Pak 2011]
Cloning in Mus musculus: mutant enzyme C217S is expressed in HEK-293T cells [Pak 2011]
Purification in Mus musculus: IgG-Sepahrose beads chromatography, gel filtration [Pak 2011]
Names used in Mus musculus: core 2 beta6-GalNAc-transferase, EC 2.4.1.102, exists in 2 types, type L and type M, the latter shows an additional core 4 beta6-GalNAc transferase activity [Zeng 1997]; cf. EC 2.4.1.102, EC 2.4.1.146 and EC 2.4.1.147 [Zeng 1997]; C2GnT [Ismail 2011]; C2GnT1 (isoform) [Ismail 2011]; C2GnT2 (isoform) [Ismail 2011]; C2GnT3 (isoform) [Ismail 2011]; core 2 beta1,6-N-acetylglucosaminyltransferase [Ismail 2011]; C2GnT-I [Pak 2011]; C2GnT-L [Pak 2011]; leukocyte-type core 2 beta1,6-N-acetylglucosaminyltransferase [Pak 2011]

Protein in Rattus norvegicus: studied in [Schachter 1989, Brockhausen 1983, Brockhausen 1985]
Natural substrates and products in Rattus norvegicus: UDP-N-acetyl-D-glucosamine + N-acetyl-beta-D-glucosaminyl-1,3-N-acetyl-alpha-D-galactosaminyl-R -> UDP + N-acetyl-beta-D-glucosaminyl-1,6-(N-acetyl-beta-D-glucosaminyl-1,3)-N-acetyl-alpha-D-galactosaminyl-R (involved in mucin oligosaccharide biosynthesis) [Schachter 1989, Brockhausen 1983, Brockhausen 1985]
Substrates and products in Rattus norvegicus: UDP-N-acetyl-D-glucosamine + N-acetyl-beta-D-glucosaminyl-1,3-N-acetyl-alpha-D-galactosaminyl-benzyl -> UDP + N-acetyl-beta-D-glucosaminyl-1,6-(N-acetyl-beta-D-glucosaminyl-1,3)-N-acetyl-alpha-D-galactosaminyl-benzyl [Schachter 1989, Brockhausen 1983, Brockhausen 1985]; UDP-N-acetyl-D-glucosamine + N-acetyl-beta-D-glucosaminyl-1,3-N-acetyl-alpha-D-galactosaminyl-phenyl -> UDP + N-acetyl-beta-D-glucosaminyl-1,6-(N-acetyl-beta-D-glucosaminyl-1,3)-N-acetyl-alpha-D-galactosaminyl-phenyl [Schachter 1989, Brockhausen 1983, Brockhausen 1985]; UDP-N-acetyl-D-glucosamine + N-acetyl-beta-D-glucosaminyl-1,3-N-acetyl-alpha-D-galactosaminyl-R -> UDP + N-acetyl-beta-D-glucosaminyl-1,6-(N-acetyl-beta-D-glucosaminyl-1,3)-N-acetyl-D-alpha-galactosaminyl-R (R: polypeptide derived from mucin; product: i.e. core 4) [Schachter 1989]; UDP-N-acetyl-D-glucosamine + N-acetyl-beta-D-glucosaminyl-1,3-N-acetyl-alpha-D-galactosaminyl-R -> UDP + N-acetyl-beta-D-glucosaminyl-1,6-(N-acetyl-beta-D-glucosaminyl-1,3)-N-acetyl-D-alpha-galactosaminyl-R (i.e. core 3; product: i.e. core 4) [Schachter 1989]; UDP-N-acetyl-D-glucosamine + N-acetyl-beta-D-glucosaminyl-1,3-N-acetyl-alpha-D-galactosaminyl-R -> UDP + N-acetyl-beta-D-glucosaminyl-1,6-(N-acetyl-beta-D-glucosaminyl-1,3)-N-acetyl-D-alpha-galactosaminyl-R (R is not H; product: i.e. core 4) [Schachter 1989]; UDP-N-acetyl-D-glucosamine + N-acetyl-beta-D-glucosaminyl-1,3-N-acetyl-alpha-D-galactosaminyl-R -> UDP + N-acetyl-beta-D-glucosaminyl-1,6-(N-acetyl-beta-D-glucosaminyl-1,3)-N-acetyl-D-alpha-galactosaminyl-R [Brockhausen 1983, Brockhausen 1985]
Cofactors in Rattus norvegicus: AMP (slight stimulation) [Brockhausen 1985]; ATP (slight stimulation) [Brockhausen 1985]
Metals and ions in Rattus norvegicus: no Mn2+-requirement [Schachter 1989, Brockhausen 1985]
Activators (+) in Rattus norvegicus: Triton X-100 (slight stimulation, 0.1% v/v) [Schachter 1989, Brockhausen 1985]; N-acetyl-D-glucosamine (slight stimulation) [Brockhausen 1985]
Inhibitors (-) in Rattus norvegicus: EDTA (weak) [Schachter 1989, Brockhausen 1985]; 2-mercaptoethanol (weak) [Brockhausen 1985]; Ca2+ (weak) [Brockhausen 1985]; Co2+ [Brockhausen 1985]; Mg2+ (weak) [Brockhausen 1985]; Zn2+ (inactivation) [Brockhausen 1985]
KM in Rattus norvegicus: 0.6 mM for N-acetyl-beta-D-glucosaminyl-1,3-N-acetyl-D-galactosaminyl-alpha-benzyl (colon) [Schachter 1989, Brockhausen 1985]
Specific activity in Rattus norvegicus: 0.00042 µmol/min/mg (stomach) [Brockhausen 1985]; 0.0018 µmol/min/mg (colon) [Brockhausen 1985]
Localisation in Rattus norvegicus: microsome [Brockhausen 1985]
Source tissue in Rattus norvegicus: colonic mucosa [Schachter 1989, Brockhausen 1983]; not in liver [Schachter 1989]; small intestine [Schachter 1989]; stomach [Schachter 1989, Brockhausen 1985]; submaxillary gland [Schachter 1989, Brockhausen 1985]; colonic mucosa (high activity) [Brockhausen 1985]
pH optimum in Rattus norvegicus: 6.5 (colon) [Schachter 1989, Brockhausen 1985]; 6.5 (assay at) [Brockhausen 1983]
Temperature optimum in Rattus norvegicus: 37 °C (assay at) [Brockhausen 1983, Brockhausen 1985]
Names used in Rattus norvegicus: may be identical with EC 2.4.1.102 [Brockhausen 1985]; cf. EC 2.4.1.102, EC 2.4.1.146 and EC 2.4.1.147 [Brockhausen 1985]

Protein in Bovine gammaherpesvirus 4: Bo17 (Q9IZK2) (i.e. BHV-4) [Vanderplasschen 2000]; gene Bo17, 9 strains, overview [Markine-Goriaynoff 2004]
Substrates and products in Bovine gammaherpesvirus 4: UDP-N-acetyl-D-glucosamine + N-acetyl-beta-D-glucosaminyl-1,3-N-acetyl-alpha-D-galactosaminyl-p-nitrophenol -> UDP + N-acetyl-beta-D-glucosaminyl-1,6-(N-acetyl-beta-D-glucosaminyl-1,3)-N-acetyl-alpha-D-galactosaminyl-p-nitrophenol (recombinant chimeric soluble enzyme) [Vanderplasschen 2000]; UDP-N-acetyl-D-glucosamine + N-acetyl-beta-D-glucosaminyl-1,3-N-acetyl-alpha-D-galactosaminyl-R -> UDP + N-acetyl-beta-D-glucosaminyl-1,6-(N-acetyl-beta-D-glucosaminyl-1,3)-N-acetyl-D-alpha-galactosaminyl-R (enzyme shows both core 2 beta6-GalNAc-transferase activity, EC 2.4.1.102, and core 4 beta6-GalNAc-transferase activity, EC 2.4.1.148, and is termed a type M core 2 beta6-GalNAc-transferase) [Vanderplasschen 2000]; UDP-N-acetyl-D-glucosamine + N-acetyl-beta-D-glucosaminyl-1,3-N-acetyl-alpha-D-galactosaminyl-R -> UDP + N-acetyl-beta-D-glucosaminyl-1,6-(N-acetyl-beta-D-glucosaminyl-1,3)-N-acetyl-D-alpha-galactosaminyl-R (i.e. core 3) [Vanderplasschen 2000]; the enzyme is not essential for virus replication in vitro, but contributes to posttranslational modifications of structural proteins [Markine-Goriaynoff 2004]; UDP-N-acetyl-D-glucosamine + blood group i oligosaccharide -> UDP + N-acetyl-beta-D-glucosaminyl-1,6-blood group i oligosaccharide (I branching activity) [Markine-Goriaynoff 2004]; UDP-N-acetyl-D-glucosamine + core 1 oligosaccharide -> UDP + core 2 oligosaccharide [Markine-Goriaynoff 2004]; UDP-N-acetyl-D-glucosamine + core 3 oligosaccharide -> UDP + core 4 oligosaccharide [Markine-Goriaynoff 2004]; UDP-N-acetyl-D-glucosamine + N-acetyl-beta-D-glucosaminyl-1,3-N-acetyl-D-galactosaminyl-R -> UDP + N-acetyl-beta-D-glucosaminyl-1,6-(N-acetyl-beta-D-glucosaminyl-1,3)-N-acetyl-D-galactosaminyl-R [Markine-Goriaynoff 2004]
Variants in Bovine gammaherpesvirus 4: construction of an enzyme-deletion mutant strain, the deletion does not alter the virus replication in vitro [Markine-Goriaynoff 2004]
Cloning in Bovine gammaherpesvirus 4: functional expression in CHO cells, soluble chimeric enzyme form shows core 4 6beta-GalNAc transferase activity, DNA and amino acid sequence determination [Vanderplasschen 2000]; phylogenetic analysis, the gene Bo17, encoding the enzyme, is acquired from an ancestor of the African buffalo 1.5 million years ago [Markine-Goriaynoff 2004]
Names used in Bovine gammaherpesvirus 4: core 2 beta6-GalNAc-transferase, EC 2.4.1.102, exists in 2 types, type L and type M, the latter shows an additional core 4 beta6-GalNAc transferase activity [Vanderplasschen 2000]; c2GnT-M [Markine-Goriaynoff 2004]; core 2 beta-1,6-N-acetylglucosaminyltransferase-M [Markine-Goriaynoff 2004]; the enzyme is a member of the beta-1,6-N-acetylglucosaminyltransferase gene family [Markine-Goriaynoff 2004]; mucin-type core 2 beta-1,6-N-acetylglucosaminyltransferase-M [Markine-Goriaynoff 2004]

Protein in Bos taurus: studied in [Singh 2004]
Reaction and mechanism in Bos taurus: UDP-N-acetyl-D-glucosamine + N-acetyl-beta-D-glucosaminyl-(1->3)-N-acetyl-D-galactosaminyl-R = UDP + N-acetyl-beta-D-glucosaminyl-(1->6)-[N-acetyl-beta-D-glucosaminyl-(1->3)]-N-acetyl-D-galactosaminyl-R (the cystine pair pattern influences the substrate specificity of the enzyme, comparison to the enzyme from mouse) [Singh 2004]
Natural substrates and products in Bos taurus: the enzyme catalyzes the formation of all mucin beta1,6-N-acetylglucosaminides, including core 2, core 4, and blood group I structures [Singh 2004]
Substrates and products in Bos taurus: substrate specificities of wild-type and mutant enzyme, overview [Singh 2004]; UDP-N-acetyl-D-glucosamine + core 1 oligosaccharide -> UDP + core 2 oligosaccharide [Singh 2004]; UDP-N-acetyl-D-glucosamine + core 3 oligosaccharide -> UDP + core 4 oligosaccharide [Singh 2004]; UDP-N-acetyl-D-glucosamine + N-acetyl-beta-D-glucosaminyl-1,3-N-acetyl-D-galactosaminyl-R -> UDP + N-acetyl-beta-D-glucosaminyl-1,6-(N-acetyl-beta-D-glucosaminyl-1,3)-N-acetyl-D-galactosaminyl-R [Singh 2004]
Post-translational modification in Bos taurus: glycoprotein (enzyme is N-glycosylated at one or two residues N72 and/or N108) [Singh 2004]
Subunits in Bos taurus: x * 58000, recombinant enzyme, SDS-PAGE, x * 52479, sequence calculation [Singh 2004]; the enzyme possesses 9 cysteine residues, 8 of which forming disulfide bonds, Cys113 remains free, determination in the recombinant enzyme, overview [Singh 2004]
Molecular weight in Bos taurus: 52479 Da (x * 58000, recombinant enzyme, SDS-PAGE, x * 52479, sequence calculation) [Singh 2004]; 58000 Da (x * 58000, recombinant enzyme, SDS-PAGE, x * 52479, sequence calculation) [Singh 2004]
Cloning in Bos taurus: stable expression of the enzyme, lacking the cytoplasmic tail and the transmembrane domain, in CHO cells, secretion of the fully active recombinant enzyme to the culture medium [Singh 2004]
Purification in Bos taurus: recombinant enzyme from CHO cell culture medium by nickel affinity chromatography [Singh 2004]
Names used in Bos taurus: bC2GnT-M [Singh 2004]; core 2 N-acetylglucosaminyltransferase-M [Singh 2004]; the enzyme belongs to the mucin beta6-N-acetylglucosaminyltransferase family [Singh 2004]

Protein in Sus scrofa: studied in [Schachter 1989, Brockhausen 1985]
Natural substrates and products in Sus scrofa: UDP-N-acetyl-D-glucosamine + N-acetyl-beta-D-glucosaminyl-1,3-N-acetyl-alpha-D-galactosaminyl-R -> UDP + N-acetyl-beta-D-glucosaminyl-1,6-(N-acetyl-beta-D-glucosaminyl-1,3)-N-acetyl-alpha-D-galactosaminyl-R (involved in mucin oligosaccharide biosynthesis) [Schachter 1989, Brockhausen 1985]
Substrates and products in Sus scrofa: UDP-N-acetyl-D-glucosamine + N-acetyl-beta-D-glucosaminyl-1,3-N-acetyl-alpha-D-galactosaminyl-benzyl -> UDP + N-acetyl-beta-D-glucosaminyl-1,6-(N-acetyl-beta-D-glucosaminyl-1,3)-N-acetyl-alpha-D-galactosaminyl-benzyl [Schachter 1989, Brockhausen 1985]; UDP-N-acetyl-D-glucosamine + N-acetyl-beta-D-glucosaminyl-1,3-N-acetyl-alpha-D-galactosaminyl-phenyl -> UDP + N-acetyl-beta-D-glucosaminyl-1,6-(N-acetyl-beta-D-glucosaminyl-1,3)-N-acetyl-alpha-D-galactosaminyl-phenyl [Schachter 1989, Brockhausen 1985]; UDP-N-acetyl-D-glucosamine + N-acetyl-beta-D-glucosaminyl-1,3-N-acetyl-alpha-D-galactosaminyl-R -> UDP + N-acetyl-beta-D-glucosaminyl-1,6-(N-acetyl-beta-D-glucosaminyl-1,3)-N-acetyl-D-alpha-galactosaminyl-R (R: polypeptide derived from mucin; product: i.e. core 4) [Schachter 1989]; UDP-N-acetyl-D-glucosamine + N-acetyl-beta-D-glucosaminyl-1,3-N-acetyl-alpha-D-galactosaminyl-R -> UDP + N-acetyl-beta-D-glucosaminyl-1,6-(N-acetyl-beta-D-glucosaminyl-1,3)-N-acetyl-D-alpha-galactosaminyl-R (i.e. core 3; product: i.e. core 4) [Schachter 1989]; UDP-N-acetyl-D-glucosamine + N-acetyl-beta-D-glucosaminyl-1,3-N-acetyl-alpha-D-galactosaminyl-R -> UDP + N-acetyl-beta-D-glucosaminyl-1,6-(N-acetyl-beta-D-glucosaminyl-1,3)-N-acetyl-D-alpha-galactosaminyl-R (R is not H; product: i.e. core 4) [Schachter 1989]; UDP-N-acetyl-D-glucosamine + N-acetyl-beta-D-glucosaminyl-1,3-N-acetyl-alpha-D-galactosaminyl-R -> UDP + N-acetyl-beta-D-glucosaminyl-1,6-(N-acetyl-beta-D-glucosaminyl-1,3)-N-acetyl-D-alpha-galactosaminyl-R [Brockhausen 1985]
KM in Sus scrofa: 1.8 mM for N-acetyl-beta-D-glucosaminyl-1,3-N-acetyl-D-galactosaminyl-alpha-benzyl (stomach) [Schachter 1989]
Specific activity in Sus scrofa: 0.00278 µmol/min/mg (stomach) [Brockhausen 1985]
Localisation in Sus scrofa: microsome [Brockhausen 1985]
Source tissue in Sus scrofa: colonic mucosa [Schachter 1989, Brockhausen 1985]; not in submaxillary glands [Schachter 1989]; stomach [Schachter 1989, Brockhausen 1985]
Names used in Sus scrofa: may be identical with EC 2.4.1.102 [Brockhausen 1985]; cf. EC 2.4.1.102, EC 2.4.1.146 and EC 2.4.1.147 [Brockhausen 1985]

Protein in Platyrrhini: studied in [Schachter 1989, Brockhausen 1985]
Natural substrates and products in Platyrrhini: UDP-N-acetyl-D-glucosamine + N-acetyl-beta-D-glucosaminyl-1,3-N-acetyl-alpha-D-galactosaminyl-R -> UDP + N-acetyl-beta-D-glucosaminyl-1,6-(N-acetyl-beta-D-glucosaminyl-1,3)-N-acetyl-alpha-D-galactosaminyl-R (involved in mucin oligosaccharide biosynthesis) [Schachter 1989, Brockhausen 1985]
Substrates and products in Platyrrhini: UDP-N-acetyl-D-glucosamine + N-acetyl-beta-D-glucosaminyl-1,3-N-acetyl-alpha-D-galactosaminyl-benzyl -> UDP + N-acetyl-beta-D-glucosaminyl-1,6-(N-acetyl-beta-D-glucosaminyl-1,3)-N-acetyl-alpha-D-galactosaminyl-benzyl [Schachter 1989, Brockhausen 1985]; UDP-N-acetyl-D-glucosamine + N-acetyl-beta-D-glucosaminyl-1,3-N-acetyl-alpha-D-galactosaminyl-phenyl -> UDP + N-acetyl-beta-D-glucosaminyl-1,6-(N-acetyl-beta-D-glucosaminyl-1,3)-N-acetyl-alpha-D-galactosaminyl-phenyl [Schachter 1989, Brockhausen 1985]; UDP-N-acetyl-D-glucosamine + N-acetyl-beta-D-glucosaminyl-1,3-N-acetyl-alpha-D-galactosaminyl-R -> UDP + N-acetyl-beta-D-glucosaminyl-1,6-(N-acetyl-beta-D-glucosaminyl-1,3)-N-acetyl-D-alpha-galactosaminyl-R (R: polypeptide derived from mucin; product: i.e. core 4) [Schachter 1989]; UDP-N-acetyl-D-glucosamine + N-acetyl-beta-D-glucosaminyl-1,3-N-acetyl-alpha-D-galactosaminyl-R -> UDP + N-acetyl-beta-D-glucosaminyl-1,6-(N-acetyl-beta-D-glucosaminyl-1,3)-N-acetyl-D-alpha-galactosaminyl-R (i.e. core 3; product: i.e. core 4) [Schachter 1989]; UDP-N-acetyl-D-glucosamine + N-acetyl-beta-D-glucosaminyl-1,3-N-acetyl-alpha-D-galactosaminyl-R -> UDP + N-acetyl-beta-D-glucosaminyl-1,6-(N-acetyl-beta-D-glucosaminyl-1,3)-N-acetyl-D-alpha-galactosaminyl-R (R is not H; product: i.e. core 4) [Schachter 1989]; UDP-N-acetyl-D-glucosamine + N-acetyl-beta-D-glucosaminyl-1,3-N-acetyl-alpha-D-galactosaminyl-R -> UDP + N-acetyl-beta-D-glucosaminyl-1,6-(N-acetyl-beta-D-glucosaminyl-1,3)-N-acetyl-D-alpha-galactosaminyl-R [Brockhausen 1985]
Specific activity in Platyrrhini: 0.00016 µmol/min/mg (stomach) [Brockhausen 1985]
Localisation in Platyrrhini: microsome [Brockhausen 1985]
Source tissue in Platyrrhini: colonic mucosa [Schachter 1989, Brockhausen 1985]; stomach [Schachter 1989, Brockhausen 1985]
Names used in Platyrrhini: may be identical with EC 2.4.1.102 [Brockhausen 1985]; cf. EC 2.4.1.102, EC 2.4.1.146 and EC 2.4.1.147 [Brockhausen 1985]

Protein in Ovis aries: studied in [Schachter 1989, Brockhausen 1985]
Natural substrates and products in Ovis aries: UDP-N-acetyl-D-glucosamine + N-acetyl-beta-D-glucosaminyl-1,3-N-acetyl-alpha-D-galactosaminyl-R -> UDP + N-acetyl-beta-D-glucosaminyl-1,6-(N-acetyl-beta-D-glucosaminyl-1,3)-N-acetyl-alpha-D-galactosaminyl-R (involved in mucin oligosaccharide biosynthesis) [Schachter 1989, Brockhausen 1985]
Substrates and products in Ovis aries: UDP-N-acetyl-D-glucosamine + N-acetyl-beta-D-glucosaminyl-1,3-N-acetyl-alpha-D-galactosaminyl-benzyl -> UDP + N-acetyl-beta-D-glucosaminyl-1,6-(N-acetyl-beta-D-glucosaminyl-1,3)-N-acetyl-alpha-D-galactosaminyl-benzyl [Schachter 1989, Brockhausen 1985]; UDP-N-acetyl-D-glucosamine + N-acetyl-beta-D-glucosaminyl-1,3-N-acetyl-alpha-D-galactosaminyl-phenyl -> UDP + N-acetyl-beta-D-glucosaminyl-1,6-(N-acetyl-beta-D-glucosaminyl-1,3)-N-acetyl-alpha-D-galactosaminyl-phenyl [Schachter 1989, Brockhausen 1985]; UDP-N-acetyl-D-glucosamine + N-acetyl-beta-D-glucosaminyl-1,3-N-acetyl-alpha-D-galactosaminyl-R -> UDP + N-acetyl-beta-D-glucosaminyl-1,6-(N-acetyl-beta-D-glucosaminyl-1,3)-N-acetyl-D-alpha-galactosaminyl-R (R: polypeptide derived from mucin; product: i.e. core 4) [Schachter 1989]; UDP-N-acetyl-D-glucosamine + N-acetyl-beta-D-glucosaminyl-1,3-N-acetyl-alpha-D-galactosaminyl-R -> UDP + N-acetyl-beta-D-glucosaminyl-1,6-(N-acetyl-beta-D-glucosaminyl-1,3)-N-acetyl-D-alpha-galactosaminyl-R (i.e. core 3; product: i.e. core 4) [Schachter 1989]; UDP-N-acetyl-D-glucosamine + N-acetyl-beta-D-glucosaminyl-1,3-N-acetyl-alpha-D-galactosaminyl-R -> UDP + N-acetyl-beta-D-glucosaminyl-1,6-(N-acetyl-beta-D-glucosaminyl-1,3)-N-acetyl-D-alpha-galactosaminyl-R (R is not H; product: i.e. core 4) [Schachter 1989]; UDP-N-acetyl-D-glucosamine + N-acetyl-beta-D-glucosaminyl-1,3-N-acetyl-alpha-D-galactosaminyl-R -> UDP + N-acetyl-beta-D-glucosaminyl-1,6-(N-acetyl-beta-D-glucosaminyl-1,3)-N-acetyl-D-alpha-galactosaminyl-R [Brockhausen 1985]
Specific activity in Ovis aries: 0.00028 µmol/min/mg (stomach) [Brockhausen 1985]
Localisation in Ovis aries: microsome [Brockhausen 1985]
Source tissue in Ovis aries: stomach [Schachter 1989, Brockhausen 1985]
Names used in Ovis aries: may be identical with EC 2.4.1.102 [Brockhausen 1985]; cf. EC 2.4.1.102, EC 2.4.1.146 and EC 2.4.1.147 [Brockhausen 1985]

Protein in Mesocricetus auratus: studied in [McBride 2005]
Natural substrates and products in Mesocricetus auratus: the enzyme is involved in the glycosylation process of oviductal proteins, O-glycanbiosynthetic pathway overview [McBride 2005]; UDP-N-acetyl-D-glucosamine + core 1 oligosaccharide -> UDP + core 2 oligosaccharide [McBride 2005]; UDP-N-acetyl-D-glucosamine + core 3 oligosaccharide -> UDP + core 4 oligosaccharide [McBride 2005]; UDP-N-acetyl-D-glucosamine + N-acetyl-beta-D-glucosaminyl-1,3-N-acetyl-D-galactosaminyl-R -> UDP + N-acetyl-beta-D-glucosaminyl-1,6-(N-acetyl-beta-D-glucosaminyl-1,3)-N-acetyl-D-galactosaminyl-R [McBride 2005]
Specific activity in Mesocricetus auratus: 0.00016 µmol/min/mg (enzyme activity in oviduct homogenate, substrate core 3 oligosaccharide) [McBride 2005]; 0.00026 µmol/min/mg (enzyme activity in oviduct homogenate, substrate core 1 oligosaccharide, also including C2GnT1 activity) [McBride 2005]
Source tissue in Mesocricetus auratus: oviduct (enzyme activity is regulated during estrous cycle, overview) [McBride 2005]
pH optimum in Mesocricetus auratus: 7 (assay at) [McBride 2005]
Temperature optimum in Mesocricetus auratus: 37 °C (assay at) [McBride 2005]
Names used in Mesocricetus auratus: C2GnT2 [McBride 2005]; core 2 beta6 GlcNAc-transferase [McBride 2005]; mucin-type core 2 beta-6-GlcNAc-transferase [McBride 2005]

References:
[Schachter 1989] Schachter, H.; Brockhausen, I.; Hull, E. High-performance liquid chromatography assays for N-acetylglucosaminyltransferases involved in N- and O-glycan synthesis (1989), Methods Enzymol., 179, 351-397.
[Brockhausen 1983] Brockhausen, I.; Rachaman, E.S.; Matta, K.L.; Schachter, H. The separation by liquid chromatography (under elevated pressure) of phenyl, benzyl, and O-nitrophenyl glycosides of oligosaccharides. Analysis of substrates and products for four N-acetyl-D-glucosaminyl-transferases involved in mucin synthesis (1983), Carbohydr. Res., 120, 3-16.
[Brockhausen 1985] Brockhausen, I.; Matta, K.L.; Orr, J.; Schachter, H. Mucin synthesis. UDP-GlcNAc:GalNAc-R beta 3-N-acetylglucosaminyltransferase and UDP-GlcNAc:GlcNAc beta 1-3GalNAc-R (GlcNAc to GalNAc) beta 6-N-acetylglucosaminyltransferase from pig and rat colon mucosa (1985), Biochemistry, 24, 1866-1874.
[Zeng 1997] Zeng, S.; Dinter, A.; Eisenkratzer, D.; Biselli, M.; Wandrey, C.; Berger, E.G. Pilot scale expression and purification of soluble protein A tagged beta1,6N-acetylglucosaminyltransferase in CHO cells (1997), Biochem. Biophys. Res. Commun., 237, 653-658.
[Vanderplasschen 2000] Vanderplasschen, A.; Markine-Goriaynoff, N.; Lomonte, P.; Suzuki, M.; Hiraoka, N.; Yeh, J.C.; Bureau, F.; Willems, L.; Thiry, E.; Fukuda, M.; Pastoret, P.P. A multipotential beta-1,6-N-acetylglucosaminyltransferase is encoded by bovine herpesvirus type 4 (2000), Proc. Natl. Acad. Sci. USA, 97, 5756-5761.
[Beum 2005] Beum, P.V.; Basma, H.; Bastola, D.R.; Cheng, P.W. Mucin biosynthesis: upregulation of core 2 beta 1,6 N-acetylglucosaminyltransferase by retinoic acid and Th2 cytokines in a human airway epithelial cell line (2005), Am. J. Physiol., 288, L116-124.
[Singh 2004] Singh, J.; Khan, G.A.; Kinarsky, L.; Cheng, H.; Wilken, J.; Choi, K.H.; Bedows, E.; Sherman, S.; Cheng, P.W. Identification of disulfide bonds among the nine core 2 N-acetylglucosaminyltransferase-M cysteines conserved in the mucin beta6-N-acetylglucosaminyltransferase family (2004), J. Biol. Chem., 279, 38969-38977.
[McBride 2005] McBride, D.S.; Brockhausen, I.; Kan, F.W.K. Detection of glycosyltransferases in the golden hamster (Mesocricetus auratus) oviduct and evidence for the regulation of O-glycan biosynthesis during the estrous cycle (2005), Biochim. Biophys. Acta, 1721, 107-115.
[Markine-Goriaynoff 2004] Markine-Goriaynoff, N.; Gillet, L.; Karlsen, O.A.; Haarr, L.; Minner, F.; Pastoret, P.P.; Fukuda, M.; Vanderplasschen, A. The core 2 beta-1,6-N-acetylglucosaminyltransferase-M encoded by bovine herpesvirus 4 is not essential for virus replication despite contributing to post-translational modifications of structural proteins (2004), J. Gen. Virol., 85, 355-367.
[Ismail 2011] Ismail, M.N.; Stone, E.L.; Panico, M.; Lee, S.H.; Luu, Y.; Ramirez, K.; Ho, S.B.; Fukuda, M.; Marth, J.D.; Haslam, S.M.; Dell, A. High-sensitivity O-glycomic analysis of mice deficient in core 2 beta1,6-N-acetylglucosaminyltransferases (2011), Glycobiology, 21, 82-98.
[Petrosyan 2012] Petrosyan, A.; Ali, M.F.; Verma, S.K.; Cheng, H.; Cheng, P.W. Non-muscle myosin IIA transports a Golgi glycosyltransferase to the endoplasmic reticulum by binding to its cytoplasmic tail (2012), Int. J. Biochem. Cell Biol., 44, 1153-1165.
[Suzuki 2012] Suzuki, Y.; Sutoh, M.; Hatakeyama, S.; Mori, K.; Yamamoto, H.; Koie, T.; Saitoh, H.; Yamaya, K.; Funyu, T.; Habuchi, T.; Arai, Y.; Fukuda, M.; Ohyama, C.; Tsuboi, S. MUC1 carrying core 2 O-glycans functions as a molecular shield against NK cell attack, promoting bladder tumor metastasis (2012), Int. J. Oncol., 40, 1831-1838.
[Pak 2011] Pak, J.E.; Satkunarajah, M.; Seetharaman, J.; Rini, J.M. Structural and mechanistic characterization of leukocyte-type core 2 ?1,6-N-acetylglucosaminyltransferase: a metal-ion-independent GT-A glycosyltransferase (2011), J. Mol. Biol., 414, 798-811.